Hnf1b (MGI:MGI:98505)
Organism: Mus musculus
Type: Gene Ontology causal activity model

Annotated activities:
- Hnf1b has DNA binding [direct assay: PMID 1363228, PMID 15509593, PMID 15647252, PMID 1673925, PMID 16912278, PMID 2044952, PMID 8598044]
- Hnf1b has DNA-binding transcription factor activity [direct assay: PMID 15067314, PMID 15509593, PMID 15647252, PMID 16274963, PMID 1673925]
- Hnf1b has DNA-binding transcription factor activity, RNA polymerase II-specific [direct assay: PMID 20040500]
- Hnf1b has cis-regulatory region sequence-specific DNA binding; input Pkhd1 [direct assay: PMID 15067314]
- Hnf1b has cis-regulatory region sequence-specific DNA binding [direct assay: PMID 14570708, PMID 16274963, PMID 1685988]
- Hnf1b has identical protein binding; input Hnf1b [physical interaction: PMID 1363228, PMID 15647252, PMID 1673925, PMID 1685988, PMID 2044952, PMID 8598044]
- Hnf1b acts causally upstream of or within positive regulation of transcription by RNA polymerase II (input Alb) [direct assay: PMID 18635606]
- Hnf1b acts causally upstream of or within positive regulation of gene expression [mutant phenotype: PMID 20040500]
- Hnf1b acts causally upstream of or within inner cell mass cell differentiation [mutant phenotype: PMID 10518496]
- Hnf1b acts causally upstream of or within hepatoblast differentiation [mutant phenotype: PMID 18635606]
- Hnf1b acts causally upstream of or within mesonephric duct formation [mutant phenotype: PMID 20040500]
- Hnf1b acts causally upstream of or within positive regulation of transcription by RNA polymerase II (input Foxa2) [direct assay: PMID 18635606]
- Hnf1b acts causally upstream of or within anterior/posterior pattern specification (occurs in rhombomere 4) [mutant phenotype: PMID 15872003]
- Hnf1b acts causally upstream of or within insulin secretion [mutant phenotype: PMID 15142986]
- Hnf1b acts causally upstream of or within endoderm development [mutant phenotype: PMID 10518495, PMID 10518496, PMID 18635606]
- Hnf1b acts causally upstream of or within regulation of branch elongation involved in ureteric bud branching [mutant phenotype: PMID 20040500]
- Hnf1b acts causally upstream of or within anterior/posterior pattern specification (occurs in rhombomere 5) [mutant phenotype: PMID 15872003]
- Hnf1b acts causally upstream of or within kidney development [mutant phenotype: PMID 20040500]
- Hnf1b acts causally upstream of or within hindbrain development (results in development of rhombomere 5) [mutant phenotype: PMID 15872003]
- Hnf1b acts causally upstream of or within response to glucose [mutant phenotype: PMID 15142986]
- Hnf1b acts causally upstream of or within positive regulation of transcription by RNA polymerase II (input Hhex) [direct assay: PMID 18635606]
- Hnf1b acts causally upstream of or within Notch signaling pathway [direct assay: PMID 25446530]
- Hnf1b acts causally upstream of or within endodermal cell fate specification [mutant phenotype: PMID 18635606]
- Hnf1b acts causally upstream of or within kidney morphogenesis [genetic interaction: PMID 23362348]
- Hnf1b acts causally upstream of or within hindbrain development (results in development of rhombomere 4) [mutant phenotype: PMID 15872003]
- Hnf1b acts causally upstream of or within branching morphogenesis of an epithelial tube [mutant phenotype: PMID 20040500]
- Hnf1b acts causally upstream of or within positive regulation of transcription by RNA polymerase II (input Foxa1) [direct assay: PMID 18635606]
- Hnf1b acts causally upstream of or within ureteric bud elongation [mutant phenotype: PMID 20040500]
- Hnf1b acts causally upstream of or within positive regulation of transcription by RNA polymerase II (input Ptf1a) [direct assay: PMID 18635606]
- Hnf1b acts causally upstream of or within nephric duct development [mutant phenotype: PMID 20040500]
- Hnf1b acts causally upstream of or within positive regulation of transcription by RNA polymerase II (input Mafb) [direct assay: PMID 16274963]
- Hnf1b acts causally upstream of or within regulation of Wnt signaling pathway [mutant phenotype: PMID 20040500]
- Hnf1b acts causally upstream of or within nephric duct formation [mutant phenotype: PMID 19913010]
- Hnf1b acts causally upstream of or within mesonephric duct development [mutant phenotype: PMID 20040500]
- Hnf1b acts causally upstream of or within negative regulation of transcription by RNA polymerase II (input Shh) [direct assay: PMID 18635606]
- Hnf1b acts causally upstream of or within embryonic digestive tract morphogenesis [mutant phenotype: PMID 18635606]
- Hnf1b acts causally upstream of or within positive regulation of transcription by RNA polymerase II (input Foxa3) [direct assay: PMID 18635606]
- Hnf1b acts causally upstream of or within liver development (results in development of liver) [mutant phenotype: PMID 18635606]
- Hnf1b acts causally upstream of or within negative regulation of apoptotic process [mutant phenotype: PMID 18635606]
- Hnf1b acts causally upstream of or within positive regulation of transcription by RNA polymerase II (input Ttr) [direct assay: PMID 18635606]
- Hnf1b acts causally upstream of or within epithelial cell proliferation [mutant phenotype: PMID 15647252]
- Hnf1b acts causally upstream of or within negative regulation of mesenchymal cell apoptotic process involved in metanephros development [mutant phenotype: PMID 20040500]
- Hnf1b acts causally upstream of or within epithelium development [mutant phenotype: PMID 18635606]
- Hnf1b acts causally upstream of or within mesonephric tubule development [genetic interaction: PMID 20040500]
- Hnf1b acts causally upstream of or within endoderm formation [sequence orthology: PMID 18635606]
- Hnf1b acts causally upstream of or within positive regulation of DNA-templated transcription [direct assay: PMID 15067314, PMID 15509593, PMID 15647252, PMID 1673925, PMID 20040500]
- Hnf1b has protein binding; input Hdac1 [physical interaction: PMID 15509593]
- Hnf1b has protein binding; input Crebbp [physical interaction: PMID 15509593, PMID 15647252]
- Hnf1b has protein binding; input Hnf1a [physical interaction: PMID 1673925, PMID 1685988, PMID 2044952, PMID 8598044]
- Hnf1b has protein binding; input Kat2b [physical interaction: PMID 15509593, PMID 15647252]
- Hnf1b has transcription cis-regulatory region binding [direct assay: PMID 20040500]
Other statements:
- Hnf1b (located in nucleus (part of epithelial cell; part of renal tubule epithelium)) [direct assay: PMID 15550389]
- Hnf1b (located in nucleus (part of hepatoblast; part of liver)) [direct assay: PMID 15531365]
- Hnf1b (located in nucleus) [direct assay: PMID 1363228]
- Hnf1b (located in nucleus) [direct assay: PMID 14656222]
- Hnf1b (located in nucleus) [direct assay: PMID 15067314]
- Hnf1b (located in nucleus) [direct assay: PMID 15509593]
- Hnf1b (located in nucleus) [direct assay: PMID 15647252]
- Hnf1b (located in nucleus) [direct assay: PMID 1673925]
- Hnf1b (located in nucleus) [direct assay: PMID 1685988]
- Hnf1b (located in nucleus) [direct assay: PMID 16880268]
- Hnf1b (located in nucleus) [direct assay: PMID 2044952]
- Hnf1b (located in nucleus) [direct assay: PMID 8598044]
- Hnf1b (part of transcription regulator complex) [physical interaction: PMID 14570708]